MNXR158460: HMR 1927

Reaction: H(+) (MNXM1) + cholesterol (MNXM726122) + O2 (MNXM735438) + NADPH (MNXM738702) = NADP(+) (MNXM5) + Cholest-5-En-3Beta,22R-Diol (MNXM744530) + H2O (WATER)
Mass and charge balanced.
Compounds:
- H(+) (MNXM1; mnx:PROTON), H, charge 1, SMILES [H+]
- cholesterol (MNXM726122; chebi:16113), C27H46O, charge 0, SMILES CC(C)CCC[C@@H](C)[C@H]1CC[C@H]2[C@@H]3CC=C4C[C@@H](O)CC[C@]4(C)[C@H]3CC[C@]12C
- O2 (MNXM735438; chebi:15379), O2, charge 0, SMILES O=O
- NADPH (MNXM738702; chebi:57783), C21H26N7O17P3, charge -4, SMILES NC(=O)C1=CN([C@@H]2O[C@H](COP(=O)([O-])OP(=O)([O-])OC[C@H]3O[C@@H](N4C=NC5=C4N=CN=C5N)[C@H](OP(=O)([O-])[O-])[C@@H]3O)[C@@H](O)[C@H]2O)C=CC1
- NADP(+) (MNXM5; chebi:58349), C21H25N7O17P3, charge -3, SMILES NC(=O)C1=CC=C[N+]([C@@H]2O[C@H](COP(=O)([O-])OP(=O)([O-])OC[C@H]3O[C@@H](N4C=NC5=C4N=CN=C5N)[C@H](OP(=O)([O-])[O-])[C@@H]3O)[C@@H](O)[C@H]2O)=C1
- Cholest-5-En-3Beta,22R-Diol (MNXM744530; biggM:M00606), C27H46O2, charge 0, SMILES CC(C)CC[C@H](O)[C@@H](C)C1CCC2C3CC=C4C[C@@H](O)CC[C@]4(C)C3CC[C@@]21C
- H2O (WATER; mnx:WATER), H2O, charge 0, SMILES [H]O[H]

The same reaction in each source database:
- BiGG HMR_1927 (HMR 1927): H2O H2O + Nicotinamide adenine dinucleotide phosphate + Cholest-5-En-3Beta,22R-Diol = H+ + Nicotinamide adenine dinucleotide phosphate - reduced + O2 O2 + Chsterol c
